Curated chemical-gene interactions, Comparative Toxicogenomics Database
Organism: Homo sapiens

The compound results in decreased expression of protein:
- BCL2, CCND1, ESR1 (PMID 21840388)

The compound results in increased expression of protein:
- CDKN1A, CDKN1B (PMID 21840388)
- SRSF2 (PMID 25402454)

The compound results in decreased phosphorylation of protein:
- MAPK1, MAPK3, STAT3 (PMID 21840388)

The compound results in increased expression of:
- BAX, CDKN1A (PMID 12697268)

The compound results in increased activity of protein:
- CASP3 (PMID 12697268)

The compound results in increased expression of protein alternative form:
- MAPT (PMID 25402454)

The compound results in increased phosphorylation of protein mutant form:
- MAPT (PMID 27569447)

The compound results in increased splicing of mRNA:
- MAPT (PMID 25402454)

Interactions in context:
- [the compound co-treated with afimoxifene] results in decreased expression of BCL2 protein (PMID 21840388)
- [the compound co-treated with afimoxifene] results in decreased activity of ESR1 protein (PMID 21840388)
- the compound inhibits the reaction [Oxygen deficiency results in increased expression of and affects the localization of HIF1A protein] (PMID 20423107)
- MAPT gene mutant form results in increased susceptibility to the compound (PMID 27569447)
- SRSF2 promotes the reaction [the compound results in increased expression of MAPT protein alternative form] (PMID 25402454)
- SRSF2 promotes the reaction [the compound results in increased splicing of MAPT mRNA] (PMID 25402454)
- the compound inhibits the reaction [Oxygen deficiency results in increased expression of SLC2A1 mRNA] (PMID 20423107)
- the compound inhibits the reaction [Oxygen deficiency results in increased expression of VEGFA mRNA] (PMID 20423107)
- the compound inhibits the reaction [Oxygen deficiency results in increased secretion of VEGFA protein] (PMID 20423107)

Effects on cell and tissue processes:
- the compound results in increased activation of cysteine-type endopeptidase activity involved in apoptotic process, in Urinary Bladder, Cell Line, Tumor (PMID 12697268)
- the compound results in decreased aerobic respiration, in Breast, Cell Line, Tumor (PMID 20423107)
- the compound inhibits the reaction [Oxygen deficiency results in increased angiogenesis], in Human Umbilical Vein Endothelial Cells, Cells, Cultured (PMID 20423107)
- the compound inhibits the reaction [Oxygen deficiency results in increased endothelial tube lumen extension], in Human Umbilical Vein Endothelial Cells, Cells, Cultured (PMID 20423107)
- the compound results in decreased mitochondrial electron transport, NADH to ubiquinone, in Breast, Cell Line, Tumor (PMID 20423107)
- the compound affects mitotic G1 phase, in Urinary Bladder, Cell Line, Tumor (PMID 12697268)
- the compound results in decreased NADH dehydrogenase (ubiquinone) activity, in Breast, Cell Line, Tumor (PMID 20423107)
- the compound results in increased negative regulation of G0 to G1 transition, in Breast, MCF-7 Cells (PMID 21840388)
- the compound results in increased positive regulation of apoptotic process, in Breast, MCF-7 Cells (PMID 21840388)
- the compound inhibits the reaction [Oxygen deficiency results in increased positive regulation of hypoxia-inducible factor-1alpha signaling pathway], in Breast, Cell Line, Tumor (PMID 20423107)
- the compound results in increased regulation of cell cycle, in Breast, MCF-7 Cells (PMID 21840388)
- the compound results in increased regulation of cell cycle, in Urinary Bladder, Cell Line, Tumor (PMID 12697268)

Compound: annonacin (MeSH C053442)
